MNXR202059: reaction in the MetaNetX namespace

Reaction: tRNA(Thr) (MNXM1091280) + L-serine (MNXM737787) = L-seryl-tRNA(Thr) (MNXM1563388) + H2O (WATER)
Not balanced or not checked.
Compounds:
- tRNA(Thr) (MNXM1091280; rheaG:9670)
- L-serine (MNXM737787; chebi:33384), C3H7NO3, charge 0, SMILES [NH3+][C@@H](CO)C(=O)[O-]
- L-seryl-tRNA(Thr) (MNXM1563388; rheaG:18346)
- H2O (WATER; mnx:WATER), H2O, charge 0, SMILES [H]O[H]

The same reaction in each source database:
- Rhea 74219: L-seryl-tRNA(Thr) + H2O = tRNA(Thr) + L-serine
